MetaCyc pathway: oleoresin sesquiterpene volatiles biosynthesis

7 reactions in ModelSEED biochemistry, ordered through shared intermediates.

1. rxn12181 | (2E,6E)-Farnesyl-diphosphate diphosphate-lyase (gamma-humulene-forming) | Farnesyldiphosphate => PPi + gamma-Humulene | EC 4.2.3.56
2. rxn12182 | (2E,6E)-Farnesyl-diphosphate diphosphate-lyase (caryophyllene-forming) | Farnesyldiphosphate => PPi + Caryophyllene | EC 4.2.3.57
3. rxn12183 | (2E,6E)-Farnesyl-diphosphate diphosphate-lyase (longifolene-forming) | Farnesyldiphosphate <=> PPi + Longifolene | EC 4.2.3.58
4. rxn14233 | (2E,6E)-farnesyl-diphosphate diphosphate-lyase [(E)-alpha-bisabolene-forming] | H2O + Farnesyldiphosphate => PPi + Levomenol | EC 4.2.3.38
5. rxn16458 | (2E,6E)-farnesyl-diphosphate diphosphate-lyase [(+)-delta-selinene-forming] | Farnesyldiphosphate => PPi + (+)-delta-Selinene | EC 4.2.3.76
6. rxn25009 | (2E,6E)-farnesyl-diphosphate diphosphate-lyase (alpha-longipinene-forming) | Farnesyldiphosphate <=> PPi + alpha-longipinene | EC 4.2.3.80
7. rxn39895 | (2E,6E)-farnesyl-diphosphate diphosphate-lyase [(E)-alpha-bisabolene-forming] | Farnesyldiphosphate => PPi + (E)-alpha-Bisabolene | EC 4.2.3.38

Classes: Sesquiterpenoid Biosynthesis; Terpenoid Biosynthesis; Secondary Metabolite Biosynthesis

Contained in: superpathway of oleoresin turpentine biosynthesis